Benzothiophene Desulfurization degradation pathway (EAWAG Biocatalysis/Biodegradation Database)

Organic sulfur compounds found in petroleum lead to the formation of sulfur dioxide during combustion. Sulfur dioxide emissions can poison catalytic converters, cause acid deposition and increase diesel particulate emissions. Polycyclic aromatic sulfur heterocycles (PASHs), such as benzothiophene, account for a large fraction of this organic sulfur content (Liang et al., 2006). Microbial desulfurization processes are of particular interest as a means to reduce the petroleum sulfur content and minimize pollution.
Several microorganisms are able to incorporate the sulfur from benzothiophene into cell biomass. This desulfurization process involves sulfur-specific degradation via the cleavage of carbon-sulfur bonds. Benzothiophene is first oxidized to Benzothiophene-S,S-dioxide and subsequent thiophene ring opening via cleavage of the aryl C-S bond in a mechanism similar to dibenzothiophene desulfurization (Gilbert et al., 1998 and Kirimura et al., 2002). The final desulfination step in Gordona sp. strain 213E is thought to occur by oxygenase-catalyzed hydroxylation of the C-S carbon. In this case, an enol product is formed but quickly tautomerizes to the aldehyde upon release from the enzyme (Gilbert et al., 1998). If this aldehyde is oxidized to the carboxylate, it forms 2-hydroxyphenylacetate, a compound found in the styrene pathway. The desulfination product in Paenibacillus sp. strain A11-2 is o-hydroxystyrene via a sulfinase also capable of dibenzothiophene desulfination (Konishi et al., 2003).
Dibenzothiophene has both a desulfurization pathway and a pathway for complete metabolism of the compound. The latter pathway may also occur for benzothiophene.
The following is a text-format benzothiophene desulfurization pathway map. Organisms which can initiate the pathway are given, but other organisms may also carry out later steps. Follow the links for more information on compounds or reactions. This is the first pathway to have its map also available in graphic (8k) format.
Organisms known to start this pathway: Gordona sp. strain 213E; Mycobacterium phlei WU-0103; Paenibacillus sp. strain A11-2; Rhodococcus sp. strain WU-K2R; Sinorhizobium sp. KT55.

Reactions in order from the starting compound:
1. benzothiophene monooxygenase (EC 1.14.13.-): Benzothiophene (c1cc2ccccc2s1) + O2 + NADH => Benzothiophene-S-oxide (O=s1ccc2ccccc12) + OH- + NAD+; rule bt0162: disubstituted Sulfide to disubstituted Sulfoxide; reference: Konishi J, Ishii Y, Onaka T, Maruhashi K. Appl Microbiol Biotechnol (2002) 60(1-2): 128-33.
2. benzothiophene monooxygenase (EC 1.14.13.-): Benzothiophene-S-oxide (O=s1ccc2ccccc12) + O2 + NADH => Benzothiophene-S,S-dioxide (O=S1(=O)C=Cc2ccccc12) + OH- + NAD+; rule bt0162: disubstituted Sulfide to disubstituted Sulfoxide; reference: Konishi J, Ishii Y, Onaka T, Maruhashi K. Appl Microbiol Biotechnol (2002) 60(1-2): 128-33.
3. benzothiophene-S,S-dioxide monooxygenase (EC 1.14.-.-): Benzothiophene-S,S-dioxide (O=S1(=O)C=Cc2ccccc12) + O2 + 2H+ + 2e- => (Z)-2-(2-Hydroxyphenyl)ethenesulfinate (Oc1ccccc1\C=C/S([O-])=O) + H2O + H+; rule bt0284: Benzothiophene-S,S-dioxide derivative to 2-Hydroxyphenyl-2-ethenesulfonate derivative; reference: Kirimura K, Furuya T, Sato R, Ishii Y, Kino K, Usami S. Appl Environ Microbiol (2002) 68(8): 3867-72.
4. 2'-hydroxybiphenyl-2-sulfinate desulfinase (EC 3.13.1.3): (Z)-2-(2-Hydroxyphenyl)ethenesulfinate (Oc1ccccc1\C=C/S([O-])=O) + H2O => o-Hydroxystyrene (Oc1ccccc1C=C) + HSO3-; rule bt0195: substituted Sulfinate to Sulfite + RH; reference: Konishi J, Maruhashi K. Appl Microbiol Biotechnol (2003) 62(4): 356-61.
5. (Z)-2-(2-hydroxyphenyl)ethenesulfinate oxidase (EC 1.8.3.-): (Z)-2-(2-Hydroxyphenyl)ethenesulfinate (Oc1ccccc1\C=C/S([O-])=O) + O2 + 2e- + 2H+ => 2-Hydroxyphenylacetaldehyde (Oc1ccccc1CC=O) + HSO3-; via [2-(Z)-2-Hydroxyethenylphenol]; reference: Gilbert SC, Morton J, Buchanan S, Oldfield C, McRoberts A. Microbiology (1998) 144 ( Pt 9): 2545-53.

Text map:
                                  Benzothiophene
                           Mycobacterium phlei WU-0103
                          Rhodococcus sp. strain WU-K2R
                             Gordona sp. strain 213E
                          Paenibacillus sp. strain A11-2
                              Sinorhizobium sp. KT55
                                        |
                                        |
                                        | benzothiophene
                                        | monooxygenase
                                        |
                                        v
                              Benzothiophene-S-oxide
                                        |
                                        |
                                        | benzothiophene
                                        | monooxygenase
                                        |
                                        v
                            Benzothiophene-S,S-dioxide
                                        |
                                        |
                                        | benzothiophene-S,S-dioxide
                                        | monooxygenase
                                        |
                                        v
                            (Z)-2-(2-Hydroxyphenyl)-
                                 ethenesulfinate
                                        |
                           +------------+------------+
                           |                         |
       2'-hydroxybiphenyl- |                         v (Z)-2-(2-Hydroxyphenyl)-
   2-sulfinate desulfinase |                         | ethenesulfinate oxidase
                           |                         |
                           v                         v
                   o-Hydroxystyrene     2-Hydroxyphenylacetaldehyde